Reaction: acetyl-CoA (MNXM1104266) + 2-oxoglutarate (MNXM1368744) + 2 H(+) (MNXM1) = trans-Homoaconitate (MNXM162779) + CoA (MNXM727276)
Mass and charge balanced.

The same reaction in each source database:
- BiGG: Coenzyme A + H+ + Trans-homoaconitate = Acetyl-CoA + 2-Oxoglutarate
- KEGG: 2-Oxoglutarate + Acetyl-CoA <=> trans-Homoaconitate + CoA
- MetaCyc: trans-homoaconitate + coenzyme A + H+ = 2-oxoglutarate + acetyl-CoA
- ModelSEED: Acetyl-CoA + 2-Oxoglutarate = CoA + H+ + trans-homoaconitate

Names: R08213; alpha-ketoglutarate:CoA ligase
EC numbers: 4.1.3; 4.1.3.-
Source identifiers: BiGG AKGCAL, KEGG R08213, MetaCyc R205-RXN, ModelSEED rxn10434
MetaNetX MNXR190632
